Kinetic measurements of one enzymatic reaction
Middle East respiratory syndrome-related coronavirus: enzyme, S (K9N5Q8). Source: Engineering a Novel Antibody-Peptide Bispecific Fusion Protein Against MERS-CoV (PMID 31690009).
  - forward direction

Reaction: Spike glycoprotein + m336 scFv <-> Receptor-inhibitor complex (SABIO-RK)